Tadalafil
organism not stated, Comparative Toxicogenomics Database, MeSH D000068581

Tadalafil results in decreased activity of protein:
- PDE5A (PMID 32621855)
